MetaCyc pathway: rhamnolipid biosynthesis

4 reactions in ModelSEED biochemistry, ordered through shared intermediates.

1. rxn22122 | 3-(3-hydroxyalkanoyloxy)alkanoate synthase | 2 (R)-3-Hydroxyacyl-[acyl-carrier protein] <=> 2 ACP + 3-3-HAAs
2. rxn22123 | mono-rhamnolipid synthase | dTDP-rhamnose + 3-3-HAAs <=> H+ + dTDP + Mono-Rhamnolipids
3. rxn22124 | di-rhamnolipid synthase | dTDP-rhamnose + Mono-Rhamnolipids <=> H+ + dTDP + Di-Rhamnolipids
4. rxn43776 | unnamed reaction | H2O + 2 (R)-3-Hydroxyacyl-[acyl-carrier protein] <=> H+ + 2 ACP + 3-3-HAAs

Classes: Glycolipid Biosynthesis; Fatty Acid and Lipid Biosynthesis; Secondary Metabolite Biosynthesis